# References for The Reversible Photo-gated Acylhydrazone-containing Crown Ether Triad Transmembrane Channel (PAH-CET) Family (TC 1.D.76)

Zhou, Y., Y. Chen, P.P. Zhu, W. Si, J.L. Hou, and Y. Liu. (2017). Reversible photo-gated transmembrane channel assembled from an acylhydrazone-containing crown ether triad. Chem Commun (Camb) 53: 3681-3684.